A KEGG ortholog group

Diseases
  Short QT syndrome (H00725)

Functional classification
  KEGG Orthology (KO) > Brite Hierarchies > Protein families: signaling and cellular processes > Transporters
  Transporters > Solute carrier family (SLC) > SLC4: Bicarbonate transporter

Name of this ortholog: solute carrier family 4 (anion exchanger), member 3
KEGG ortholog K13856
Symbol: SLC4A3, AE3

Genes in model organisms
  Homo sapiens (human): SLC4A3
  Mus musculus (house mouse): Slc4a3
  Rattus norvegicus (rat): Slc4a3
  Danio rerio (zebrafish): slc4a3

Cross-references
  GO: 0005452
  TC: 2.A.31.1

References
  Gonzalez-Begne M et al. Enhanced formation of a HCO3- transport metabolon in exocrine cells of Nhe1-/- mice. J Biol Chem 282:35125-32 (2007) doi:10.1074/jbc.M707266200
  Parker MD and Boron WF. The divergence, actions, roles, and relatives of sodium-coupled bicarbonate transporters. Physiol Rev 93:803-959 (2013) doi:10.1152/physrev.00023.2012
